Pathway: IMP biosynthesis via de novo pathway
Organism: Caulobacter vibrioides (strain ATCC 19089 / CIP 103742 / CB 15) (Caulobacter crescentus)

Class: Purine metabolism

Sub-pathway: 5-amino-1-(5-phospho-D-ribosyl)imidazole from N(2)-formyl-N(1)-(5-phospho-D-ribosyl)glycinamide
Step 1 of 2: Phosphoribosylformylglycinamidine synthase subunit PurL, gene purL (CC_2500), UniProt Q9A5F0, EC 6.3.5.3
  N(2)-formyl-N(1)-(5-phospho-beta-D-ribosyl)glycinamide + L-glutamine + ATP + H2O = 2-formamido-N(1)-(5-O-phospho-beta-D-ribosyl)acetamidine + L-glutamate + ADP + phosphate + H(+) [RHEA:17129]
  Location: Cytoplasm
  Evidence for the pathway: by sequence model
Step 1 of 2: Phosphoribosylformylglycinamidine synthase subunit PurQ, gene purQ (CC_2497), UniProt Q9A5F3, EC 6.3.5.3, 3.5.1.2
  N(2)-formyl-N(1)-(5-phospho-beta-D-ribosyl)glycinamide + L-glutamine + ATP + H2O = 2-formamido-N(1)-(5-O-phospho-beta-D-ribosyl)acetamidine + L-glutamate + ADP + phosphate + H(+) [RHEA:17129]
  L-glutamine + H2O = L-glutamate + NH4(+) [RHEA:15889]
  Location: Cytoplasm
  Evidence for the pathway: by sequence model

Sub-pathway: 5-amino-1-(5-phospho-D-ribosyl)imidazole-4-carboxamide from 5-amino-1-(5-phospho-D-ribosyl)imidazole-4-carboxylate
Step 1 of 2: Phosphoribosylaminoimidazole-succinocarboxamide synthase 1, gene purC1 (CC_2491), UniProt Q9A5F9, EC 6.3.2.6
  5-amino-1-(5-phospho-D-ribosyl)imidazole-4-carboxylate + L-aspartate + ATP = (2S)-2-[5-amino-1-(5-phospho-beta-D-ribosyl)imidazole-4-carboxamido]succinate + ADP + phosphate + 2 H(+) [RHEA:22628]
Step 1 of 2: Putative phosphoribosylaminoimidazole-succinocarboxamide synthase 2, gene purC2 (CC_3242), UniProt Q9A3G2, EC 6.3.2.6
  5-amino-1-(5-phospho-D-ribosyl)imidazole-4-carboxylate + L-aspartate + ATP = (2S)-2-[5-amino-1-(5-phospho-beta-D-ribosyl)imidazole-4-carboxamido]succinate + ADP + phosphate + 2 H(+) [RHEA:22628]

Sub-pathway: 5-formamido-1-(5-phospho-D-ribosyl)imidazole-4-carboxamide from 5-amino-1-(5-phospho-D-ribosyl)imidazole-4-carboxamide (10-formyl THF route)
Step 1 of 1: Bifunctional purine biosynthesis protein PurH, gene purH (CC_0086), UniProt Q9ABY4, EC 2.1.2.3, 3.5.4.10
  (6R)-10-formyltetrahydrofolate + 5-amino-1-(5-phospho-beta-D-ribosyl)imidazole-4-carboxamide = 5-formamido-1-(5-phospho-D-ribosyl)imidazole-4-carboxamide + (6S)-5,6,7,8-tetrahydrofolate [RHEA:22192]
  IMP + H2O = 5-formamido-1-(5-phospho-D-ribosyl)imidazole-4-carboxamide [RHEA:18445]
  Evidence for the pathway: by sequence model

Sub-pathway: IMP from 5-formamido-1-(5-phospho-D-ribosyl)imidazole-4-carboxamide
Step 1 of 1: Bifunctional purine biosynthesis protein PurH, gene purH (CC_0086), UniProt Q9ABY4, EC 2.1.2.3, 3.5.4.10
  (6R)-10-formyltetrahydrofolate + 5-amino-1-(5-phospho-beta-D-ribosyl)imidazole-4-carboxamide = 5-formamido-1-(5-phospho-D-ribosyl)imidazole-4-carboxamide + (6S)-5,6,7,8-tetrahydrofolate [RHEA:22192]
  IMP + H2O = 5-formamido-1-(5-phospho-D-ribosyl)imidazole-4-carboxamide [RHEA:18445]
  Evidence for the pathway: by sequence model

Sub-pathway: N(1)-(5-phospho-D-ribosyl)glycinamide from 5-phospho-alpha-D-ribose 1-diphosphate
Step 2 of 2: Phosphoribosylamine--glycine ligase, gene purD (CC_0297), UniProt Q9ABD2, EC 6.3.4.13
  5-phospho-beta-D-ribosylamine + glycine + ATP = N(1)-(5-phospho-beta-D-ribosyl)glycinamide + ADP + phosphate + H(+) [RHEA:17453]
  Cofactors: Mg(2+), Mn(2+)
  Evidence for the pathway: by sequence model
